RHEA:79507: Oxidoreductases; Acting on the CH-CH group of donors; With NAD(+) or NADP(+) as acceptor

Enzyme classification: EC 1.3.1.130, Oxidoreductases; Acting on the CH-CH group of donors; With NAD(+) or NADP(+) as acceptor
Equation: phloretate + NAD(+) = (E)-4-coumarate + NADH + H(+)
Left side:
- phloretate: CHEBI:16331; formula C9H9O3, charge -1; SMILES O=C([O-])CCc1ccc(O)cc1
- NAD(+) [NAD(1−)]: CHEBI:57540; formula C21H26N7O14P2, charge -1; SMILES NC(=O)c1ccc[n+]([C@@H]2O[C@H](COP(=O)([O-])OP(=O)([O-])OC[C@H]3O[C@@H](n4cnc5c(N)ncnc54)[C@H](O)[C@@H]3O)[C@@H](O)[C@H]2O)c1
Right side:
- (E)-4-coumarate [trans-4-coumarate]: CHEBI:12876; formula C9H7O3, charge -1; SMILES O=C([O-])/C=C/c1ccc(O)cc1
- NADH [NADH(2−)]: CHEBI:57945; formula C21H27N7O14P2, charge -2; SMILES NC(=O)C1=CN([C@@H]2O[C@H](COP(=O)([O-])OP(=O)([O-])OC[C@H]3O[C@@H](n4cnc5c(N)ncnc54)[C@H](O)[C@@H]3O)[C@@H](O)[C@H]2O)C=CC1
- H(+) [hydron]: CHEBI:15378; formula H, charge 1; SMILES [H+]
Reaction SMILES (left to right): O=C([O-])CCC1=CC=C(O)C=C1.NC(=O)C1=CC=C[N+]([C@@H]2O[C@H](COP(=O)([O-])OP(=O)([O-])OC[C@H]3O[C@@H](N4C=NC5=C4N=CN=C5N)[C@H](O)[C@@H]3O)[C@@H](O)[C@H]2O)=C1>>O=C([O-])/C=C/C1=CC=C(O)C=C1.NC(=O)C1=CN([C@@H]2O[C@H](COP(=O)([O-])OP(=O)([O-])OC[C@H]3O[C@@H](N4C=NC5=C4N=CN=C5N)[C@H](O)[C@@H]3O)[C@@H](O)[C@H]2O)C=CC1.[H+]
Status: approved, chemically balanced.
Cross-references: MetaCyc RXN-25607

Enzymes curated in Swiss-Prot (1 proteins, 1 organisms):
- Vibrio ruber (strain DSM 16370 / JCM 11486 / BCRC 17186 / CECT 7878 / LMG 23124 / VR1): crdB, NADH:(hydroxy)cinnamate reductase subunit CrdB (A0A1R4LHH9; physiological direction right-to-left; experimental; PMID:38622093)

Literature: PMID:29776925, PMID:39521943, PMID:38622093
